MNXR199317: reaction in the MetaNetX namespace

Reaction: beta-L-Arap-(1->3)-L-Araf + a cleaved type II arabinogalactan = a beta-L-Arap-(1->3)-alpha-L-Ara-[arabinogalactan] + H2O
Not balanced or not checked.
EC numbers: 3.2.1.bh

The same reaction in each source database:
- MetaCyc RXN-22460: a beta-L-Arap-(1->3)-alpha-L-Ara-[arabinogalactan] + H2O => beta-L-Arap-(1->3)-L-Araf + a cleaved type II arabinogalactan
